Caption: A simplified diagrammatic representation of the interaction of the methionine cycle (blue), folate cycle (black), choline catabolism (red), and histidine catabolism (orange) pathways is depicted above. (1) reveals where the choline catabolism pathway interacts with the methionine cycle, (2) indicates the point at which the methionine and folate cycles interact, (3) shows the metabolic reaction inhibited by methotrexate, and (4) indicates how the folate cycle can directly influence the histidine catabolism pathway. THF: tetrahydroflate; DHF: dihydrofolate; FIGLU: formiminoglutamic acid.
Paper: Systems Level Metabolic Phenotype of Methotrexate Administration in the Context of Non-alcoholic Steatohepatitis in the Rat. Michael Kyriakides, et al. Toxicol Sci. 2014 Nov 1;142(1):105-116. PMC4226764, F8
Pathway figure: A simplified diagrammatic representation of the interaction of the methionine cycle (blue), folate cycle (black), choline catabolism (red), and histidine catabolism (orange) pathways is depicted above
